Organism: Homo sapiens
Source: UniProt keyword, keyword

Members (399):
- ABCA1, ABCG1, ABHD17A, ABHD17B, ABHD17C, ADORA1, ADORA2B, ADORA3, ADRA1A, ADRA1B, ADRA1D, ADRA2A, ADRA2B, ADRB1, ADRB2, ADRB3, AGTR1, AKAP5, AKAP7, ALDH3B1, AMFR, AP1AR, APOA1, APOB, AQP4, AR, ARC, ARL13B, ARMC3, ASGR1, ASGR2, AVPR1A, AVPR2, BAALC, BACE1, BDKRB1, BDKRB2, BRS3, BSND, C2orf88, CACNG8, CALHM1, CALHM3, CAMK2A, CANX, CASP6, CAV1, CCKAR, CCKBR, CCN3
- CCR5, CD151, CD36, CD4, CD63, CD7, CD80, CD82, CD8A, CD8B, CD9, CDC42SE1, CDC42SE2, CFTR, CGAS, CHIC1, CHIC2, CHRNA4, CKAP4, CLDN15, CLIP3, CNR1, CPD, CXADR, DCUN1D3, DHH, DLG2, DLG4, DNAJC5, DNAJC5B, DNAJC5G, DRD1, DRD2, DRD3, DRD4, DRD5, DSG2, DST, EDNRB, EFR3A, EFR3B, EGFR, ENTPD1, ERAS, ESR1, F2RL1, F3, FAS, FCER2, FGR
- FLOT2, FXYD1, FYN, GABRG1, GABRG2, GABRG3, GAD2, GALR1, GALR3, GAP43, GLUL, GNA11, GNA12, GNA13, GNAI1, GNAI2, GNAI3, GNAL, GNAO1, GNAQ, GNAS, GNAZ, GOLGA7, GOLGA7B, GORASP2, GPA33, GPHN, GPM6A, GPR12, GPR3, GPR6, GPRIN1, GRIA1, GRIA2, GRIA3, GRIA4, GRK4, GRK6, GRPR, GSDMA, GSDMB, GSDMC, GSDMD, GSDME, GSK3B, H3C15, HAVCR2, HCK, HCN2, HHAT
- HRAS, HRH2, HTR1B, HTR2B, HTR7, IFITM1, IFITM10, IFITM2, IFITM3, IFITM5, IFNAR1, IGF2R, IGSF8, IHH, ITGA3, ITGA6, ITGB4, ITPR1, JAM3, KCNA1, KCNA10, KCNA2, KCNA3, KCNA5, KCNA6, KCNA7, KCNIP2, KCNIP3, KCNMA1, KMT2C, KRAS, LAMTOR1, LAT, LAT2, LCK, LHCGR, LIME1, LPAR2, LPAR3, LPAR6, LRP6, LYN, LYPLA2, MAG, MAP6, MAP6D1, MAPK10, MAVS, MBLAC2, MC1R
- MC2R, MC3R, MC4R, MC5R, MCOLN1, MGST3, MICA, MIP, MPP1, MREG, MS4A1, MUC1, MYMK, MYOC, NCDN, NDE1, NDEL1, NLRP3, NMBR, NMNAT2, NOD1, NOD2, NOS3, NPBWR2, NPHS2, NPY1R, NPY2R, NPY4R, NPY4R2, NPY5R, NRAS, NTSR1, NTSR2, OLR1, OPN3, OPN5, OPRD1, OPRK1, OPRL1, OPRM1, P2RX7, PAG1, PALM, PALM3, PARK7, PCARE, PCSK7, PDE2A, PECAM1, PGR
- PI4K2A, PICK1, PKD2L1, PLCB1, PLD1, PLN, PLP1, PLSCR1, PLSCR2, PLSCR3, PLSCR4, PORCN, PPP1R16A, PPP1R16B, PPT1, PRCD, PRDX3, PRDX5, PRR7, PSKH1, PTGER3, RAB18, RAB38, RAB40A, RAB40AL, RAB40B, RAB40C, RAC1, RAP2A, RAP2B, RAP2C, RFFL, RFTN1, RFTN2, RGS10, RGS16, RGS19, RGS20, RGS4, RGS7, RGS7BP, RHD, RHO, RHOB, RHOJ, RHOU, RHOV, RNF11, RP2, RPE65
- RPS11, RRAS, RRAS2, S1PR1, S1PR2, S1PR4, S1PR5, SCARB1, SCIMP, SCRIB, SEC61B, SELP, SFTPC, SGMS2, SHH, SLC1A2, SLC2A4, SLC4A1, SLC4A2, SLC4A3, SLC6A2, SLC9A1, SMPD3, SNAP23, SNAP25, SOD1, SORT1, SPRED1, SPRED3, SQSTM1, SSTR1, SSTR2, SSTR4, SSTR5, STING1, STK11, STK16, STMN2, STMN3, STMN4, STOM, SVIP, SYDE1, SYT1, SYT7, TACR1, TACR2, TACR3, TBC1D3, TBC1D3B
- TBC1D3C, TBC1D3D, TBC1D3E, TBC1D3F, TBC1D3G, TBC1D3H, TBC1D3I, TBC1D3K, TBC1D3L, TFRC, TGFA, TGM1, TLR9, TMEM63B, TMX1, TNFRSF21, TRAPPC3, TRAPPC3L, TREML1, TRPM7, TSPAN12, TXK, UBL3, UNC5B, VCL, YES1, YKT6, ZDHHC1, ZDHHC11, ZDHHC11B, ZDHHC12, ZDHHC13, ZDHHC14, ZDHHC15, ZDHHC17, ZDHHC18, ZDHHC2, ZDHHC20, ZDHHC21, ZDHHC22, ZDHHC23, ZDHHC24, ZDHHC3, ZDHHC4, ZDHHC5, ZDHHC6, ZDHHC7, ZDHHC8, ZDHHC9

Category: Palmitate